PROCAMBIUM
Arabidopsis thaliana, PlantGSEA

PO:0025275 procambium

Collection: other

Genes (14):
LGT9, GRP2, CVP2, PIP5K1, ATHB-15, RAB28, VND1, CKS1, HB-8, NAC076, ABCB14, ACL5, WOX4, NAC105
